One subsystem of iECs_1301, a genome-scale metabolic model of Escherichia coli O157:H7 str. Sakai: 41 reactions and 40 genes.

1. Acetylornithine deacetylase, EC 3.5.1.16, 3.5.1.14
   N2-Acetyl-L-ornithine + H2O → Acetate + Ornithine  (cytosol)
   Genes: ECs4886

2. Ornithine carbamoyltransferase, EC 2.1.3.3
   Carbamoyl phosphate + Ornithine ⇌ L-Citrulline + H+ + Phosphate  (cytosol)
   Genes: ECs5231

3. Argininosuccinate synthase, EC 6.3.4.5
   L-Aspartate + ATP + L-Citrulline → AMP + N(omega)-(L-Arginino)succinate + H+ + Diphosphate  (cytosol)
   Genes: ECs4052

4. Argininosuccinate lyase, EC 4.3.2.1
   N(omega)-(L-Arginino)succinate ⇌ L-Arginine + Fumarate  (cytosol)
   Genes: ECs4889

5. Arginine succinyltransferase, EC 2.3.1.109
   L-Arginine + Succinyl-CoA → CoA + H+ + N2-Succinyl-L-arginine  (cytosol)
   Genes: ECs2453

6. Succinylarginine dihydrolase, EC 3.5.3.23
   2 H2O + 2 H+ + N2-Succinyl-L-arginine → CO2 + 2 Ammonium + N2-Succinyl-L-ornithine  (cytosol)
   Genes: ECs2451

7. Succinylornithine transaminase, EC 2.6.1.81
   2-Oxoglutarate + N2-Succinyl-L-ornithine → L-Glutamate + N2-Succinyl-L-glutamate 5-semialdehyde  (cytosol)
   Genes: ECs2454

8. N-acetylglutamate synthase, EC 2.3.1.1
   Acetyl-CoA + L-Glutamate → N-Acetyl-L-glutamate + CoA + H+  (cytosol)
   Genes: ECs3675

9. Acetylglutamate kinase, EC 2.7.2.8
   N-Acetyl-L-glutamate + ATP → N-Acetyl-L-glutamyl 5-phosphate + ADP  (cytosol)
   Genes: ECs4888

10. N-acetyl-g-glutamyl-phosphate reductase, EC 1.2.1.38
   N-Acetyl-L-glutamate 5-semialdehyde + NADP+ + Phosphate ⇌ N-Acetyl-L-glutamyl 5-phosphate + H+ + NADPH  (cytosol)
   Genes: ECs4887

11. Acetylornithine transaminase, EC 2.6.1.11
   N2-Acetyl-L-ornithine + 2-Oxoglutarate ⇌ N-Acetyl-L-glutamate 5-semialdehyde + L-Glutamate  (cytosol)
   Genes: ECs2454 or ECs4210

12. N-acetylornithine deacetylase
   N-Acetyl-L-glutamate 5-semialdehyde + H2O → Acetate + L-Glutamate 5-semialdehyde  (cytosol)
   Genes: ECs4886

13. L-glutamate 5-semialdehyde dehydratase (spontaneous)
   L-Glutamate 5-semialdehyde → 1-Pyrroline-5-carboxylate + H2O + H+  (cytosol)
   Genes: none (spontaneous)

14. 1-pyrroline-5-carboxylate dehydrogenase, EC 1.5.1.12, 1.2.1.88
   1-Pyrroline-5-carboxylate + 2 H2O + NAD+ → L-Glutamate + H+ + NADH  (cytosol)
   Genes: ECs1260

15. Glutamate 5-kinase, EC 2.7.2.11
   ATP + L-Glutamate → ADP + L-Glutamate 5-phosphate  (cytosol)
   Genes: ECs0269

16. Glutamate-5-semialdehyde dehydrogenase, EC 1.2.1.41
   L-Glutamate 5-phosphate + H+ + NADPH → L-Glutamate 5-semialdehyde + NADP+ + Phosphate  (cytosol)
   Genes: ECs0270

17. 2-keto-4-methylthiobutyrate transamination, EC 2.6.1.57, 2.6.1.5
   2-keto-4-methylthiobutyrate + L-Glutamate → 2-Oxoglutarate + L-Methionine  (cytosol)
   Genes: ECs5036

18. 4-aminobutyrate transaminase, EC 2.6.1.19
   4-Aminobutanoate + 2-Oxoglutarate → L-Glutamate + Succinic semialdehyde  (cytosol)
   Genes: ECs3523 or ECs1879

19. Gamma-hydroxybutyrate dehydrogenase (NADH), EC 1.1.1.61
   H+ + NADH + Succinic semialdehyde ⇌ Gamma-hydroxybutyrate + NAD+  (cytosol)
   Genes: ECs4805

20. Succinate-semialdehyde dehydrogenase (NAD), EC 1.2.1.16, 1.2.1.24
   H2O + NAD+ + Succinic semialdehyde → 2 H+ + NADH + Succinate  (cytosol)
   Genes: ECs2132

21. Succinate-semialdehyde dehydrogenase (NADP), EC 1.2.1.79, 1.2.1.16
   H2O + NADP+ + Succinic semialdehyde → 2 H+ + NADPH + Succinate  (cytosol)
   Genes: ECs3522 or ECs2132

22. Putrescine Transaminase, EC 2.6.1.29, 2.6.1.82
   2-Oxoglutarate + Putrescine → 4-Aminobutanal + L-Glutamate  (cytosol)
   Genes: ECs3955

23. Aminobutyraldehyde dehydrogenase, EC 1.2.1.19, 1.2.1.3, 1.2.1.-
   4-Aminobutanal + H2O + NAD+ → 4-Aminobutanoate + 2 H+ + NADH  (cytosol)
   Genes: ECs2048

24. Pyrroline-5-carboxylate reductase, EC 1.5.1.2
   1-Pyrroline-5-carboxylate + 2 H+ + NADPH → NADP+ + L-Proline  (cytosol)
   Genes: ECs0437

25. Proline dehydrogenase, EC 1.5.-.-, 1.5.99.8
   FAD + L-Proline → 1-Pyrroline-5-carboxylate + FADH2 + H+  (cytosol)
   Genes: ECs1260

26. Succinylglutamic semialdehyde dehydrogenase, EC 1.2.1.71
   H2O + NAD+ + N2-Succinyl-L-glutamate 5-semialdehyde → 2 H+ + NADH + N2-Succinyl-L-glutamate  (cytosol)
   Genes: ECs2452

27. Succinylglutamate desuccinylase, EC 3.5.1.96
   H2O + N2-Succinyl-L-glutamate → L-Glutamate + Succinate  (cytosol)
   Genes: ECs2450

28. Arginine decarboxylase, EC 4.1.1.19
   L-Arginine + H+ → Agmatine + CO2  (cytosol)
   Genes: ECs5099

29. Agmatinase, EC 3.5.3.11
   Agmatine + H2O → Putrescine + Urea  (cytosol)
   Genes: ECs3812

30. Spermidine synthase, EC 2.5.1.16
   S-Adenosylmethioninamine + Putrescine → 5-Methylthioadenosine + H+ + Spermidine  (cytosol)
   Genes: ECs0125

31. Methylthioadenosine nucleosidase, EC 3.2.2.9, 3.2.2.16
   5-Methylthioadenosine + H2O → 5-Methylthio-D-ribose + Adenine  (cytosol)
   Genes: ECs0163

32. Glutathionylspermidine synthetase, EC 6.3.1.8, 6.3.1.9
   ATP + Reduced glutathione + Spermidine → ADP + Glutathionylspermidine + H+ + Phosphate  (cytosol)
   Genes: ECs3873

33. Glutathionylspermidine amidase, EC 3.5.1.-, 3.5.1.78
   Glutathionylspermidine + H2O → Reduced glutathione + Spermidine  (cytosol)
   Genes: ECs3873

34. Spermidine acetyltransferase, EC 2.3.1.57
   Acetyl-CoA + Spermidine → N1-Acetylspermidine + CoA + H+  (cytosol)
   Genes: ECs2290

35. Spermidine acetyltransferase (N8), EC 2.6.1.29, 2.3.1.57
   Acetyl-CoA + Spermidine → CoA + H+ + N8-Acetylspermidine  (cytosol)
   Genes: ECs2290

36. Ornithine Decarboxylase, EC 4.1.1.17
   H+ + Ornithine → CO2 + Putrescine  (cytosol)
   Genes: ECs3841

37. Adenosylmethionine decarboxylase, EC 4.1.1.50
   S-Adenosyl-L-methionine + H+ → S-Adenosylmethioninamine + CO2  (cytosol)
   Genes: ECs0124

38. Aminopropylcadaverine synthase, EC 2.5.1.16
   1,5-Diaminopentane + S-Adenosylmethioninamine → 5-Methylthioadenosine + H+ + N-3-aminopropyl-1,5-diaminopentane  (cytosol)
   Genes: ECs0125

39. Aminopeptidase (pro-gly)
   H2O + L-Prolinylglycine → Glycine + L-Proline  (cytosol)
   Genes: ECs5237 or ECs0264 or ECs3389 or ECs1015

40. Arginine decarboxylase, EC 4.1.1.19
   L-Arginine + H+ → Agmatine + CO2  (periplasm)
   Genes: ECs3814

41. Carbamoyl-phosphate synthase (glutamine-hydrolysing), EC 6.3.5.5
   2 ATP + L-Glutamine + H2O + Bicarbonate → 2 ADP + Carbamoyl phosphate + L-Glutamate + 2 H+ + Phosphate  (cytosol)
   Genes: ECs0035 and ECs0036

Subsystem: Arginine and Proline Metabolism